Relations of Homo sapiens AK6 in Comparative Toxicogenomics Database, through Pathway Commons

AK6 is affected by acrylamide [PMID 32763439]; aflatoxin M1 [PMID 30928695]; aristolochic acid A [PMID 33212167]; doxorubicin [PMID 29803840]; ivermectin [PMID 32959892]; sulforaphane [PMID 31838189].